MNXR193965: lipid IVA 3-deoxy-D-manno-octulosonic acid transferase

Reaction: CMP + alpha-Kdo-(2->6)-lipid IVA (Brucella) + 3 H(+) = lipid IVA (Brucella) + CMP-3-deoxy-alpha-D-manno-octulosonic acid
Mass and charge balanced.
Compounds:
- CMP (MNXM1103302; chebi:60377), C9H12N3O8P, charge -2, SMILES NC1=NC(=O)N([C@@H]2O[C@H](COP(=O)([O-])[O-])[C@@H](O)[C@H]2O)C=C1
- alpha-Kdo-(2->6)-lipid IVA (Brucella) (MNXM1132954; metacycM:CPD2B4Q-17), C76H139N4O28P2, charge -5, SMILES CCCCCCCCCCCCC[C@@H](O)CC(=O)N[C@@H]1[C@@H](NC(=O)C[C@H](O)CCCCCCCCC)[C@H](OC[C@H]2O[C@H](OP(=O)([O-])[O-])[C@H](NC(=O)C[C@H](O)CCCCCCCCC)[C@@H](NC(=O)C[C@H](O)CCCCCCCCCCCCC)[C@@H]2O)O[C@H](CO[C@]2(C(=O)[O-])C[C@@H](O)[C@@H](O)[C@@H]([C@H](O)CO)O2)[C@H]1OP(=O)([O-])[O-]
- H(+) (MNXM1; mnx:PROTON), H, charge 1, SMILES [H+]
- lipid IVA (Brucella) (MNXM1132953; metacycM:CPD2B4Q-16), C68H128N4O21P2, charge -4, SMILES CCCCCCCCCCCCC[C@@H](O)CC(=O)N[C@@H]1[C@@H](NC(=O)C[C@H](O)CCCCCCCCC)[C@H](OC[C@H]2O[C@H](OP(=O)([O-])[O-])[C@H](NC(=O)C[C@H](O)CCCCCCCCC)[C@@H](NC(=O)C[C@H](O)CCCCCCCCCCCCC)[C@@H]2O)O[C@H](CO)[C@H]1OP(=O)([O-])[O-]
- CMP-3-deoxy-alpha-D-manno-octulosonic acid (MNXM1364524; chebi:18014), C17H26N3O15P, charge 0, SMILES NC1=NC(=O)N([C@@H]2O[C@H](COP(=O)(O)O[C@]3(C(=O)O)C[C@@H](O)[C@@H](O)[C@@H]([C@H](O)CO)O3)[C@@H](O)[C@H]2O)C=C1
EC numbers: 2.4.99.12 (lipid IVA 3-deoxy-D-manno-octulosonic acid transferase)

The same reaction in each source database:
- MetaCyc RXN2B4Q-54: CMP-3-deoxy-beta-D-manno-octulosonate + lipid IVA (Brucella) => alpha-Kdo-(2->6)-lipid IVA (Brucella) + CMP + H+
